Data on one enzyme class from the literature (BRENDA) (part 7 of 7)

Purification:
- Ni-NTA resin column chromatography; Homo sapiens [Zoabi 2014]
- recombinant GST-tagged enzyme from Escherichia coli strain BL21(DE3) by glutathione affinity chromatography and dialysis; Homo sapiens [Ponnaluri 2009b]
- recombinant GST-tagged isozymes JMJD2A, JMJD2B, and JMJD2C from Escherichia coli strain BL21(DE3) by glutathione affinity chromatography; Homo sapiens [Ponnaluri 2009a]
- recombinant His-tagged enzyme from Escherichia coli strain Rosetta 2 (DE3) by nickel affinity chromatography and gel filtration; Homo sapiens [Couture 2007]
- recombinant His-tagged KDM4A residues 1-359 from Escherichia coli strain BL21 Codon-Plus-Ril by nickel affinity chromatography to over 90% purity; Homo sapiens [Morera 2016]
- recombinant N-terminally GST-tagged enzyme from Spodoptera frugiperda Sf9 cells by glutathione affinity chromatography and gel filtration, recombinant N-terminally His-tagged KDM4A 1-359 from Escherichia coli by nickel affinity chromatography, followed by tag removal with TEV protease, another step of nickel affinity chromatography using the eluate, and gel filtration; Homo sapiens [Bavetsias 2016]
- recombinant N-terminally His-tagged enzyme from Escherichia coli by nickel affinity chromatography, gel filtration, and anion exchange chromatography; Homo sapiens [Ng 2007b]
- recombinant N-terminally His-tagged KDM4A catalytic domain from Escherichia coli; Homo sapiens [Hillringhaus 2011b]
- recombinant N-terminally His-tagged KDM4A from Escherichia coli by nickel affinity chromatography; Homo sapiens [Hillringhaus 2011a]
- recombinant N-terminally His-tagged KDM4B from Escherichia coli by nickel affinity chromatography; Homo sapiens [Hillringhaus 2011a]
- recombinant N-terminally His-tagged KDM4C from Escherichia coli by nickel affinity chromatography; Homo sapiens [Hillringhaus 2011a]
- recombinant N-terminally His-tagged KDM4D from Escherichia coli by nickel affinity chromatography; Homo sapiens [Hillringhaus 2011a]
- recombinant N-terminally His-tagged KDM4E from Escherichia coli by nickel affinity chromatography; Homo sapiens [Hillringhaus 2011a]
- recombinant N-terminally His6-tagged truncated KDM4A1-359 from Escherichia coli BL21(DE3) by nickel affinity chromatography and gel filtration; Homo sapiens [Hancock 2017]
- recombinant N-terminally His6-tagged truncated KDM4A1-359 from Escherichia coli strain BL21(DE3) by nickel affinity chromatography; Homo sapiens [Hancock 2017]
- recombinant wild-type and mutant benzonae-treated His6-tagged full-length enzyme from Escherichia coli strain BL21(DE3) by nickel affinity chromatography; Homo sapiens [Zoabi 2014]

Application:
- analysis (KDM4A possesses the potential to act as an oxygen sensor in the context of chromatin modifications, with possible implications for epigenetic regulation in hypoxic disease states); Homo sapiens [Hancock 2017]
- biotechnology (continual removal of H3K9 promoter methylation by Jmjd2 demethylases represents a novel mechanism ensuring transcriptional competence and stability of the pluripotent cell identity); Mus musculus [Pedersen 2016]
- medicine (JMJD2A displays higher expression in glioma tissues than that in normal brain tissues and lower levels of H3K9me3/H3K36me3are found in glioma tissues); Homo sapiens [Li 2020]
- medicine (KDM4A expression is upregulated in phosphatase and tensin homolog knockout mouse prostate tissue. Depletion of KDM4A in prostate cancer cells inhibits their proliferation and survival in vivo and vitro. Upregulation of KDM4A expression with high USP1 expression is observed in most prostate tumors and inhibition of USP1 promotes prostate cancer cells response to therapeutic agent enzalutamide); Mus musculus [Cui 2020]
- medicine (a significant upregulation of KDM4D is observed in gastrointestinal stromal tumour tissue compared with matched normal tissue. KDM4D directly interacts with the HIF1beta gene promoter and regulates its activity, promoting tumour angiogenesis and gastrointestinal stromal tumour progression both in vitro and in vivo. KDM4D transcriptionally activates HIF1beta expression via H3K9me3 and H3K36me3 demethylation at the promoter region); Homo sapiens [Hu 2018]
- medicine (histone demethylase JMJD2B is a therapeutic target in breast cancer patients); Homo sapiens [Yang 2010]
- medicine JMJD2B is a feasible molecular target for anticancer therapy; Homo sapiens [Toyokawa 2011]
- medicine KDM4D is a key regulator of adipogenesis in C3H10T1/2 mesenchymal stem cells; Mus musculus [Choi 2020]
- pharmacology (KDM4A possesses the potential to act as an oxygen sensor in the context of chromatin modifications, with possible implications for epigenetic regulation in hypoxic disease states); Homo sapiens [Hancock 2017]

Enzyme: EC 1.14.11.66: [histone H3]-trimethyl-L-lysine9 demethylase.
Names used:
- see also EC 1.14.11.69; Homo sapiens, Mus musculus, Aspergillus nidulans, Gallus gallus, Drosophila melanogaster [Hancock 2017, Morera 2016, Pedersen 2016, Gacek-Matthews 2015, Kupershmit 2014, An 2017, Marmorstein 2009b, Li 2009, Black 2013, Strobl-Mazzulla 2010b, Hillringhaus 2011b, Couture 2007, Ng 2007b, Lloret-Llinares 2008, Chen 2007]
- see also for EC 1.14.11.69; Homo sapiens [Li 2011]
- the enzyme belongs to the JMJD2 family jmjC gene famil; Oryza sativa [Sun 2008]
- the enzyme belongs to the Jumonji C, JmjC, protein family, that is specific for the demethylation of H3K9me1/2; Mus musculus, Homo sapiens [Brasacchio 2009]
- the enzyme belongs to the Jumonji domain-2 family histone demethylases; Homo sapiens [Ponnaluri 2009a]
- 5qNCA; Mus musculus [Liu 2015]
- [histone H3]-lysine-9 demethylase; Homo sapiens [Li 2009]
- AN1060; Aspergillus nidulans [Gacek-Matthews 2015]
- BHC110; Homo sapiens [Marmorstein 2009a]
- CG15835; Drosophila melanogaster [Lorbeck 2009, Lloret-Llinares 2008]
- CG33182; Drosophila melanogaster [Lloret-Llinares 2008]
- Dmel\Kdm4A; Drosophila melanogaster [Lorbeck 2009]
- GASC1; Homo sapiens, Mus musculus [Yuan 2016, Sudo 2016]
- GASC1 (gene name, gene amplified in squamous cell carcinoma 1); Homo sapiens [Holowatyj 2013]
- H3K9 demethylase; Oryza sativa, Homo sapiens [Sun 2008, Hillringhaus 2011a]
- H3K9 trimethyl demethylase; Homo sapiens [Shi 2011]
- H3K9-specific demethylase; Mus musculus [Tateishi 2009]
- H3K9/36me3 lysine demethylase; Homo sapiens [Black 2013]
- H3K9me2/3 demethylase; Mus musculus [Das 2013]
- H3K9Me3 demethylase; Mus musculus [Iwamori 2011, Loh 2007]
- H3K9me3 histone demethylase; Homo sapiens [Yuan 2016]
- H3K9me3-specific demethylase; Homo sapiens [Jeong 2011]
- histone demethylase; Homo sapiens [Ponnaluri 2009a, Toyokawa 2011, Verrier 2011a, Shi 2011, Ponnaluri 2009b]
- histone demethylase JmjD2A; Gallus gallus, Homo sapiens [Strobl-Mazzulla 2010a, Ng 2007b]
- histone demethylase JMJD2A/KDM4A; Homo sapiens [Verrier 2011b]
- histone demethylase JMJD2B; Homo sapiens [Yang 2010]
- histone H3 demethylase; Homo sapiens [An 2017]
- histone H3 Lys 9 demethylase; Mus musculus [Loh 2007]
- histone H3K9 demethylase; Mus musculus, Homo sapiens [Liu 2015, Jang 2017, Gupta 2012]
- histone H3K9/H3K36 trimethyldemethylase; Homo sapiens [Li 2009]
- histone lysine demethylase; Homo sapiens [Marmorstein 2009b]
- histone-3 lysine-9 di-/tri-methyl demethylase; Mus musculus [Das 2013]
- JDHM3A; Homo sapiens [Klose 2006]
- JHDM2A; Mus musculus [Tateishi 2009]
- JHDM2B; Mus musculus [Liu 2015]
- JHDM3A; Homo sapiens [Tan 2011, Jeong 2011]
- JmjC histone lysine demethylase; Homo sapiens [Hancock 2017]
- JmjC-domain-containing histone demethylase 3A; Homo sapiens [Klose 2006]
- JMJD1A; Mus musculus [Tateishi 2009]
- JMJD1B; Mus musculus [Liu 2015]
- JMJD2; Homo sapiens [Hillringhaus 2011a]
- JMJD2 (Jumonji D2, gene name); Mus musculus [Young 2013]
- JMJD2(1); Drosophila melanogaster [Tsurumi 2013]
- JMJD2(2); Drosophila melanogaster [Tsurumi 2013]
- JMJD2A; Homo sapiens, Gallus gallus, Mus musculus [Ng 2007a, Ponnaluri 2009a, Strobl-Mazzulla 2010a, Hancock 2017, Morera 2016, Pedersen 2016, Bavetsias 2016, An 2017, Ponnaluri 2009b, Marmorstein 2009b, Li 2009, Strobl-Mazzulla 2010b, Hillringhaus 2011b, Tan 2011, Couture 2007, Klose 2006, Ng 2007b, Verrier 2011b, Chen 2007, Jeong 2011, Li 2020]
- JMJD2A demethylase; Homo sapiens [Li 2009]
- JMJD2A/KDM4A; Homo sapiens [Verrier 2011a]
- JMJD2B; Homo sapiens, Mus musculus [Ponnaluri 2009a, Yang 2010, Bartova 2011, Toyokawa 2011, Shi 2011, Pedersen 2016, Bavetsias 2016, Jang 2017, Ponnaluri 2009b, Li 2011, Gupta 2012, Hillringhaus 2011b, Das 2013, Kim 2018]
- JMJD2b histone demethylase; Mus musculus [Bartova 2011]
- JMJD2C; Homo sapiens, Mus musculus [Ponnaluri 2009a, Pedersen 2016, Yuan 2016, Ponnaluri 2009b, Loh 2007, Hillringhaus 2011b, Holowatyj 2013, Sudo 2016]
- JMJD2D; Mus musculus, Homo sapiens [Iwamori 2011, Kim 2012]
- jumonji C-domaincontaining histone demethylase 3A; Homo sapiens [Klose 2006]
- jumonji domain containing 2A; Homo sapiens [Ng 2007b]
- Jumonji domaincontaining demethylase; Homo sapiens [Verrier 2011a]
- JumonjiC-domain-containing histone demethylase; Homo sapiens [Morera 2016]
- JumonjiD2A; Gallus gallus [Strobl-Mazzulla 2010b]
- KDM1; Homo sapiens [Marmorstein 2009a]
- KDM2B; Mus musculus [Jiang 2019]
- Kdm3a; Mus musculus [Tateishi 2009]
- Kdm3b; Mus musculus [Liu 2015, Jiang 2019]
- KDM4; Homo sapiens, Mus musculus [Hillringhaus 2011a, Young 2013]
- KDM4A; Homo sapiens, Mus musculus, Gallus gallus, Drosophila melanogaster [Hancock 2017, Morera 2016, Pedersen 2016, Bavetsias 2016, Kupershmit 2014, An 2017, Ponnaluri 2009b, Marmorstein 2009b, Li 2009, Strobl-Mazzulla 2010b, Lorbeck 2009, Hillringhaus 2011b, Tan 2011, Couture 2007, Ng 2007b, Lloret-Llinares 2008, Verrier 2011b, Chen 2007, Li 2020, Cui 2020, Qi 2020, Kim 2019]
- KDM4A (isoform); Mus musculus, Drosophila melanogaster [Young 2013, Tsurumi 2013]
- KDM4A lysine demethylase; Homo sapiens [Black 2013]
- KDM4A/JMJD2A; Homo sapiens [Black 2013]
- KDM4B; Mus musculus, Homo sapiens, Drosophila melanogaster [Pedersen 2016, Bavetsias 2016, Kupershmit 2014, Ponnaluri 2009b, Li 2011, Gupta 2012, Hillringhaus 2011b, Das 2013, Lloret-Llinares 2008, Kim 2018, Agger 2019, Xiang 2019]
- KDM4B (isoform); Mus musculus, Drosophila melanogaster [Young 2013, Tsurumi 2013]
- KDM4B/JMJD2B histone demethylase; Homo sapiens [Ipenberg 2013]
- Kdm4c; Mus musculus, Homo sapiens [Pedersen 2016, Yuan 2016, Kupershmit 2014, Ponnaluri 2009b, Loh 2007, Hillringhaus 2011b, Holowatyj 2013, Sudo 2016, Jiang 2019]
- Kdm4c (isoform); Mus musculus [Young 2013]
- KDM4D; Homo sapiens, Mus musculus [Zoabi 2014, Iwamori 2011, Hillringhaus 2011b, Kim 2012, Hu 2018, Choi 2020]
- KDM4D (isoform); Mus musculus [Young 2013]
- KDM4E; Homo sapiens [Hillringhaus 2011b]
- KdmA; Aspergillus nidulans [Gacek-Matthews 2015]
- KIAA0601; Homo sapiens [Marmorstein 2009a]
- LD33386; Drosophila melanogaster [Lloret-Llinares 2008]
- LSD1; Homo sapiens, Mus musculus [Marmorstein 2009a, Brasacchio 2009]
- LSD1 demethylase; Mus musculus, Homo sapiens [Brasacchio 2009]
- LSD1 H3 demethylase; Mus musculus, Homo sapiens [Brasacchio 2009]
- lysine-specific demethylase 1; Mus musculus, Homo sapiens [Brasacchio 2009]
- lysine-specific demethylase 4A (UniProt); Drosophila melanogaster [Lorbeck 2009]
- lysine-specific demethylase 4B (UniProt); Mus musculus [Gupta 2012]
- lysine-specific demethylase 4C; Homo sapiens [Holowatyj 2013]
- lysine-specific demethylase 4D; Homo sapiens [Hu 2018]
- testis-enriched histone demethylase; Mus musculus [Iwamori 2011]
- tridemethylase of H3K9; Mus musculus [Iwamori 2011]
- trimethylated histone H3-lysine 9-specific demethylase; Homo sapiens [Jeong 2011]
- trimethyllysine-specific histone demethylase; Homo sapiens [Couture 2007]
- trimethyllysine-specific JmjC HDM; Homo sapiens [Marmorstein 2009b]

References:
[Ng 2007a] Ng, S.S.; Kavanagh, K.L.; McDonough, M.A.; Butler, D.; Pilka, E.S.; Lienard, B.M.; Bray, J.E.; Savitsky, P.; Gileadi, O.; von Delft, F.; Rose, N.R.; Offer, J.; Scheinost, J.C.; Borowski, T.; Sundstrom, M.; Schofield, C.J.; Oppermann, U. Crystal structures of histone demethylase JMJD2A reveal basis for substrate specificity (2007), Nature, 448, 87-91.
[Ponnaluri 2009a] Ponnaluri, V.; Vavilala, D.; Putty, S.; Gutheil, W.; Mukherji, M. Identification of non-histone substrates for JMJD2A-C histone demethylases (2009), Biochem. Biophys. Res. Commun., 390, 280-284.
[Marmorstein 2009a] Marmorstein, R.; Trievel, R.C. Histone modifying enzymes: structures, mechanisms, and specificities (2009), Biochim. Biophys. Acta, 1789, 58-68.
[Brasacchio 2009] Brasacchio, D.; Okabe, J.; Tikellis, C.; Balcerczyk, A.; George, P.; Baker, E.K.; Calkin, A.C.; Brownlee, M.; Cooper, M.E.; El-Osta, A. Hyperglycemia induces a dynamic cooperativity of histone methylase and demethylase enzymes associated with gene-activating epigenetic marks that coexist on the lysine tail (2009), Diabetes, 58, 1229-1236.
[Sun 2008] Sun, Q.; Zhou, D. Rice jmjC domain-containing gene JMJ706 encodes H3K9 demethylase required for floral organ development (2008), Proc. Natl. Acad. Sci. USA, 105, 13679-13684.
[Yang 2010] Yang, J.; Jubb, A.M.; Pike, L.; Buffa, F.M.; Turley, H.; Baban, D.; Leek, R.; Gatter, K.C.; Ragoussis, J.; Harris, A.L. The histone demethylase JMJD2B is regulated by estrogen receptor alpha and hypoxia, and is a key mediator of estrogen induced growth (2010), Cancer Res., 70, 6456-6466.
[Strobl-Mazzulla 2010a] Strobl-Mazzulla, P.H.; Sauka-Spengler, T.; Bronner-Fraser, M. Histone demethylase JmjD2A regulates neural crest specification (2010), Dev. Cell, 19, 460-468.
[Bartova 2011] Bartova, E.; Stixova, L.; Galiova, G.; Harni?arova Horakova, A.; Legartova, S.; Kozubek, S. Mutant genetic background affects the functional rearrangement and kinetic properties of JMJD2b histone demethylase (2011), J. Mol. Biol., 405, 679-695.
[Toyokawa 2011] Toyokawa, G.; Cho, H.; Iwai, Y.; Yoshimatsu, M.; Takawa, M.; Hayami, S.; Maejima, K.; Shimizu, N.; Tanaka, H.; Tsunoda, T.; Field, H.; Kelly, J.; Neal, D.; Ponder, B.; Maehara, Y.; Nakamura, Y.; Hamamoto, R. The histone demethylase JMJD2B plays an essential role in human carcinogenesis through positive regulation of cyclin-dependent kinase 6 (2011), Cancer Prev. Res. (Phila), 4, 2051-2061.
[Hillringhaus 2011a] Hillringhaus, L.; Yue, W.W.; Rose, N.R.; Ng, S.S.; Gileadi, C.; Loenarz, C.; Bello, S.H.; Bray, J.E.; Schofield, C.J.; Oppermann, U. Structural and evolutionary basis for the dual substrate selectivity of human KDM4 histone demethylase family (2011), J. Biol. Chem., 286, 41616-41625.
[Ipenberg 2013] Ipenberg, I.; Guttmann-Raviv, N.; Khoury, H.P.; Kupershmit, I.; Ayoub, N. Heat shock protein 90 (Hsp90) selectively regulates the stability of KDM4B/JMJD2B histone demethylase (2013), J. Biol. Chem., 288, 14681-14687.
[Verrier 2011a] Verrier, L.; Escaffit, F.; Chailleux, C.; Trouche, D.; Vandromme, M. A new isoform of the histone demethylase JMJD2A/KDM4A is required for skeletal muscle differentiation (2011), PLoS Genet., 7, e1001390.
[Shi 2011] Shi, L.; Sun, L.; Li, Q.; Liang, J.; Yu, W.; Yi, X.; Yang, X.; Li, Y.; Han, X.; Zhang, Y.; Xuan, C.; Yao, Z.; Shang, Y. Histone demethylase JMJD2B coordinates H3K4/H3K9 methylation and promotes hormonally responsive breast carcinogenesis (2011), Proc. Natl. Acad. Sci. USA, 108, 7541-7546.
[Hancock 2017] Hancock, R.L.; Masson, N.; Dunne, K.; Flashman, E.; Kawamura, A. The activity of JmjC histone lysine demethylase KDM4A is highly sensitive to oxygen concentrations (2017), ACS Chem. Biol., 12, 1011-1019 .
[Morera 2016] Morera, L.; Roatsch, M.; Fuerst, M.C.; Hoffmann, I.; Senger, J.; Hau, M.; Franz, H.; Schuele, R.; Heinrich, M.R.; Jung, M. 4-biphenylalanine- and 3-phenyltyrosine-derived hydroxamic acids as inhibitors of the JumonjiC-domain-containing histone demethylase KDM4A (2016), ChemMedChem, 11, 2063-2083 .
[Pedersen 2016] Pedersen, M.T.; Kooistra, S.M.; Radzisheuskaya, A.; Laugesen, A.; Johansen, J.V.; Hayward, D.G.; Nilsson, J.; Agger, K.; Helin, K. Continual removal of H3K9 promoter methylation by Jmjd2 demethylases is vital for ESC self-renewal and early development (2016), EMBO J., 35, 1550-1564 .
[Liu 2015] Liu, Z.; Chen, X.; Zhou, S.; Liao, L.; Jiang, R.; Xu, J. The histone H3K9 demethylase Kdm3b is required for somatic growth and female reproductive function (2015), Int. J. Biol. Sci., 11, 494-507 .
[Bavetsias 2016] Bavetsias, V.; Lanigan, R.M.; Ruda, G.F.; Atrash, B.; McLaughlin, M.G.; Tumber, A.; Mok, N.Y.; Le Bihan, Y.V.; Dempster, S.; Boxall, K.J.; Jeganathan, F.; Hatch, S.B.; Savitsky, P.; Velupillai, S.; Krojer, T.; England, K.S.; Sejberg, J.; Thai, C.; Donovan, A.; Pal, A.; Scozzafava, G.; Bennett, J.M.; Kawamu, A. 8-Substituted pyrido[3,4-d]pyrimidin-4(3H)-one derivatives as potent, cell permeable, KDM4 (JMJD2) and KDM5 (JARID1) histone lysine demethylase inhibitors (2016), J. Med. Chem., 59, 1388-1409 .
[Gacek-Matthews 2015] Gacek-Matthews, A.; Noble, L.M.; Gruber, C.; Berger, H.; Sulyok, M.; Marcos, A.T.; Strauss, J.; Andrianopoulos, A. KdmA, a histone H3 demethylase with bipartite function, differentially regulates primary and secondary metabolism in Aspergillus nidulans (2015), Mol. Microbiol., 96, 839-860 .
[Yuan 2016] Yuan, X.; Kong, J.; Ma, Z.; Li, N.; Jia, R.; Liu, Y.; Zhou, F.; Zhan, Q.; Liu, G.; Gao, S. KDM4C, a H3K9me3 histone demethylase, is involved in the maintenance of human ESCC-initiating cells by epigenetically enhancing SOX2 expression (2016), Neoplasia, 18, 594-609 .
[Zoabi 2014] Zoabi, M.; Nadar-Ponniah, P.T.; Khoury-Haddad, H.; Usaj, M.; Budowski-Tal, I.; Haran, T.; Henn, A.; Mandel-Gutfreund, Y.; Ayoub, N. RNA-dependent chromatin localization of KDM4D lysine demethylase promotes H3K9me3 demethylation (2014), Nucleic Acids Res., 42, 13026-13038 .
[Kupershmit 2014] Kupershmit, I.; Khoury-Haddad, H.; Awwad, S.W.; Guttmann-Raviv, N.; Ayoub, N. KDM4C (GASC1) lysine demethylase is associated with mitotic chromatin and regulates chromosome segregation during mitosis (2014), Nucleic Acids Res., 42, 6168-6182 .
[An 2017] An, J.; Xu, J.; Li, J.; Jia, S.; Li, X.; Lu, Y.; Yang, Y.; Lin, Z.; Xin, X.; Wu, M.; Zheng, Q.; Pu, H.; Gui, X.; Li, T.; Lu, D. HistoneH3 demethylase JMJD2A promotes growth of liver cancer cells through up-regulating miR372 (2017), Oncotarget, 8, 49093-49109 .
[Jang 2017] Jang, M.K.; Kim, J.H.; Jung, M.H. Histone H3K9 demethylase JMJD2B activates adipogenesis by regulating H3K9 methylation on PPARgamma and C/EBPalpha during adipogenesis (2017), PLoS ONE, 12, e0168185 .
[Ponnaluri 2009b] Ponnaluri, V.; Vavilala, D.; Putty, S.; Gutheil, W.; Mukherji, M. Identification of non-histone substrates for JMJD2A-C histone demethylases (2009), Biochem. Biophys. Res. Commun., 390, 280-284 .
[Li 2011] Li, W.; Zhao, L.; Zang, W.; Liu, Z.; Chen, L.; Liu, T.; Xu, D.; Jia, J. Histone demethylase JMJD2B is required for tumor cell proliferation and survival and is overexpressed in gastric cancer (2011), Biochem. Biophys. Res. Commun., 416, 372-378 .
[Marmorstein 2009b] Marmorstein, R.; Trievel, R.C. Histone modifying enzymes structures, mechanisms, and specificities (2009), Biochim. Biophys. Acta, 1789, 58-68 .
[Gupta 2012] Gupta, J.; Kumar, S.; Li, J.; Krishna Murthy Karuturi, R.; Tikoo, K. Histone H3 lysine 4 monomethylation (H3K4me1) and H3 lysine 9 monomethylation (H3K9me1) distribution and their association in regulating gene expression under hyperglycaemic/hyperinsulinemic conditions in 3T3 cells (2012), Biochimie, 94, 2656-2664 .
[Iwamori 2011] Iwamori, N.; Zhao, M.; Meistrich, M.L.; Matzuk, M.M. The testis-enriched histone demethylase, KDM4D, regulates methylation of histone H3 lysine 9 during spermatogenesis in the mouse but is dispensable for fertility (2011), Biol. Reprod., 84, 1225-1234 .
[Li 2009] Li, Q.; Ke, Q.; Costa, M. Alterations of histone modifications by cobalt compounds (2009), Carcinogenesis, 30, 1243-1251 .
[Black 2013] Black, J.C.; Manning, A.L.; Van Rechem, C.; Kim, J.; Ladd, B.; Cho, J.; Pineda, C.M.; Murphy, N.; Daniels, D.L.; Montagna, C.; Lewis, P.W.; Glass, K.; Allis, C.D.; Dyson, N.J.; Getz, G.; Whetstine, J.R. KDM4A lysine demethylase induces site-specific copy gain and rereplication of regions amplified in tumors (2013), Cell, 154, 541-555 .
[Strobl-Mazzulla 2010b] Strobl-Mazzulla, P.H.; Sauka-Spengler, T.; Bronner-Fraser, M. Histone demethylase JmjD2A regulates neural crest specification (2010), Dev. Cell, 19, 460-468 .
[Lorbeck 2009] Lorbeck, M.T.; Singh, N.; Zervos, A.; Dhatta, M.; Lapchenko, M.; Yang, C.; Elefant, F. The histone demethylase Dmel\Kdm4A controls genes required for life span and male-specific sex determination in Drosophila (2009), Gene, 450, 8-17 .
[Loh 2007] Loh, Y.; Zhang, W.; Chen, X.; George, J.; Ng, H. Jmjd1a and Jmjd2c histone H3 Lys 9 demethylases regulate self-renewal in embryonic stem cells (2007), Genes Dev., 21, 2545-2557 .
[Hillringhaus 2011b] Hillringhaus, L.; Yue, W.W.; Rose, N.R.; Ng, S.S.; Gileadi, C.; Loenarz, C.; Bello, S.H.; Bray, J.E.; Schofield, C.J.; Oppermann, U. Structural and evolutionary basis for the dual substrate selectivity of human KDM4 histone demethylase family (2011), J. Biol. Chem., 286, 41616-41625 .
[Tan 2011] Tan, M.K.; Lim, H.J.; Harper, J.W. SCF(FBXO22) regulates histone H3 lysine 9 and 36 methylation levels by targeting histone demethylase KDM4A for ubiquitin-mediated proteasomal degradation (2011), Mol. Cell. Biol., 31, 3687-3699 .
[Couture 2007] Couture, J.; Collazo, E.; Ortiz-Tello, P.A.; Brunzelle, J.S.; Trievel, R.C. Specificity and mechanism of JMJD2A, a trimethyllysine-specific histone demethylase (2007), Nat. Struct. Mol. Biol., 14, 689-695 .
[Klose 2006] Klose, R.J.; Yamane, K.; Bae, Y.; Zhang, D.; Erdjument-Bromage, H.; Tempst, P.; Wong, J.; Zhang, Y. The transcriptional repressor JHDM3A demethylates trimethyl histone H3 lysine 9 and lysine 36 (2006), Nature, 442, 312-316 .
[Ng 2007b] Ng, S.S.; Kavanagh, K.L.; McDonough, M.A.; Butler, D.; Pilka, E.S.; Lienard, B.M.; Bray, J.E.; Savitsky, P.; Gileadi, O.; von Delft, F.; Rose, N.R.; Offer, J.; Scheinost, J.C.; Borowski, T.; Sundstrom, M.; Schofield, C.J.; Oppermann, U. Crystal structures of histone demethylase JMJD2A reveal basis for substrate specificity (2007), Nature, 448, 87-91 .
[Tateishi 2009] Tateishi, K.; Okada, Y.; Kallin, E.; Zhang, Y. Role of Jhdm2a in regulating metabolic gene expression and obesity resistance (2009), Nature, 458, 757-761 .
[Das 2013] Das, N.D.; Choi, M.R.; Jung, K.H.; Park, J.H.; Lee, H.T.; Das, A.; Kim, S.H.; Chai, Y.G. Functional analysis of histone demethylase Jmjd2b on lipopolysaccharide-treated murine neural stem cells (NSCs) (2013), Neurotox. Res., 23, 154-165 .
[Lloret-Llinares 2008] Lloret-Llinares, M.; Carre, C.; Vaquero, A.; de Olano, N.; Azorin, F. Characterization of Drosophila melanogaster JmjC+N histone demethylases (2008), Nucleic Acids Res., 36, 2852-2863 .
[Verrier 2011b] Verrier, L.; Escaffit, F.; Chailleux, C.; Trouche, D.; Vandromme, M. A new isoform of the histone demethylase JMJD2A/KDM4A is required for skeletal muscle differentiation (2011), PLoS Genet., 7, e1001390 .
[Chen 2007] Chen, Z.; Zang, J.; Kappler, J.; Hong, X.; Crawford, F.; Wang, Q.; Lan, F.; Jiang, C.; Whetstine, J.; Dai, S.; Hansen, K.; Shi, Y.; Zhang, G. Structural basis of the recognition of a methylated histone tail by JMJD2A (2007), Proc. Natl. Acad. Sci. USA, 104, 10818-10823 .
[Young 2013] Young, L.C.; Hendzel, M.J. The oncogenic potential of Jumonji D2 (JMJD2/KDM4) histone demethylase overexpression (2013), Biochem. Cell Biol., 91, 369-377 .
[Holowatyj 2013] Holowatyj, A.; Yang, Z. The role of histone demethylase GASC1 in cancer and its therapeutic potential (2013), Curr. Cancer. Ther. Rev., 9, 78-85 .
[Sudo 2016] Sudo, G.; Kagawa, T.; Kokubu, Y.; Inazawa, J.; Taga, T. Increase in GFAP-positive astrocytes in histone demethylase GASC1/KDM4C/JMJD2C hypomorphic mutant mice (2016), Genes Cells, 21, 218-225 .
[Jeong 2011] Jeong, Y.S.; Park, J.S.; Ko, Y.; Kang, Y.K. JHDM3A module as an effector molecule in guide-directed modification of target chromatin (2011), J. Biol. Chem., 286, 4461-4470 .
[Jiang 2019] Jiang, Y.; Li, C.; Wu, Q.; An, P.; Huang, L.; Wang, J.; Chen, C.; Chen, X.; Zhang, F.; Ma, L.; Liu, S.; He, H.; Xie, S.; Sun, Y.; Liu, H.; Zhan, Y.; Tao, Y.; Liu, Z.; Sun, X.; Hu, Y.; Wang, Q.; Ye, D.; Zhang, J.; Zou, S.; Wang, Y.; Wei, G.; Liu, Y.; Shi, Y.; Eugene Chin, Y.; Hao, Y.; Wang, F.; Zhang, X. Iron-dependent histone 3 lysine 9 demethylation controls B cell proliferation and humoral immune responses (2019), Nat. Commun., 10, 2935 .
[Kim 2012] Kim, T.D.; Oh, S.; Shin, S.; Janknecht, R. Regulation of tumor suppressor p53 and HCT116 cell physiology by histone demethylase JMJD2D/KDM4D (2012), PLoS ONE, 7, e34618 .
[Tsurumi 2013] Tsurumi, A.; Dutta, P.; Dutta, P.; Shang, R.; Yan, S.J.; Sheng, R.; Li, W.X. Drosophila Kdm4 demethylases in histone H3 lysine 9 demethylation and ecdysteroid signaling (2013), Sci. Rep., 3, 2894 .
[Kim 2018] Kim, J.H.; Jung, D.Y.; Nagappan, A.; Jung, M.H. Histone H3K9 demethylase JMJD2B induces hepatic steatosis through upregulation of PPARgamma2 (2018), Sci. Rep., 8, 13734 .
[Agger 2019] Agger, K.; Nishimura, K.; Miyagi, S.; Messling, J.E.; Rasmussen, K.D.; Helin, K. The KDM4/JMJD2 histone demethylases are required for hematopoietic stem cell maintenance (2019), Blood, 134, 1154-1158 .
[Li 2020] Li, M.; Cheng, J.; Ma, Y.; Guo, H.; Shu, H.; Huang, H.; Kuang, Y.; Yang, T. The histone demethylase JMJD2A promotes glioma cell growth via targeting Akt-mTOR signaling (2020), Cancer Cell Int., 20, 101 .
[Xiang 2019] Xiang, Y.; Yan, K.; Zheng, Q.; Ke, H.; Cheng, J.; Xiong, W.; Shi, X.; Wei, L.; Zhao, M.; Yang, F.; Wang, P.; Lu, X.; Fu, L.; Lu, X.; Li, F. Histone demethylase KDM4B promotes DNA damage by activating long interspersed nuclear element-1 (2019), Cancer Res., 79, 86-98 .
[Cui 2020] Cui, S.Z.; Lei, Z.Y.; Guan, T.P.; Fan, L.L.; Li, Y.Q.; Geng, X.Y.; Fu, D.X.; Jiang, H.W.; Xu, S.H. Targeting USP1-dependent KDM4A protein stability as a potential prostate cancer therapy (2020), Cancer Sci., 111, 1567-1581 .
[Qi 2020] Qi, Q.; Wang, Y.; Wang, X.; Yang, J.; Xie, Y.; Zhou, J.; Li, X.; Wang, B. Histone demethylase KDM4A regulates adipogenic and osteogenic differentiation via epigenetic regulation of C/EBPalpha and canonical Wnt signaling (2020), Cell. Mol. Life Sci., 77, 2407-2421 .
[Kim 2019] Kim, Y.; Lee, D.; Choi, Y.; Jeong, J.; Kwon, S. Benzo[b]tellurophenes as a potential histone H3 lysine 9 demethylase (KDM4) inhibitor (2019), Int. J. Mol. Sci., 20, 5098 .
[Hu 2018] Hu, F.; Li, H.; Liu, L.; Xu, F.; Lai, S.; Luo, X.; Hu, J.; Yang, X. Histone demethylase KDM4D promotes gastrointestinal stromal tumor progression through HIF1beta/VEGFA signalling (2018), Mol. Cancer, 17, 107 .
[Choi 2020] Choi, J.H.; Lee, H. Histone demethylase KDM4D cooperates with NFIB and MLL1 complex to regulate adipogenic differentiation of C3H10T1/2 mesenchymal stem cells (2020), Sci. Rep., 10, 3050 .